Signaling pathways of TLRs
Cellular and molecular regulation of innate inflammatory responses. Juan Liu, et al. Cell Mol Immunol. 2016 Nov;13(6):711-721. PMC5101451, Figure 1

Schematic of signaling pathways of TLRs. Most TLRs with the exception of TLR3 initiate a MyD88-dependent pathway as shown in the left part. With the cooperation of Mal/TIRAP, TLR4 induces the MyD88–IRAK4 complex to recruit IRAK1 and IRAK2, which then interact with and induces K63-linked polyubiquitination of TRAF6 and TAK1/TAB2/TAB3 complexes. Activated TAK1 subsequently induce phosphorylation and activation of MAPKs and the IKK complex consisting of IKKα, IKKβ and K63-polyubiquitinated NEMO, finally promoting activation of AP-1 and NF-κB, and production of proinflammatory cytokines. TLR7 and TLR9 induces MyD88 activation to recruit signaling complex formed by IRAK4, TRAF6 and TRAF3, which induces phosphorylation and activation of IRF7 and production of type I IFN. Meanwhile, TLR3 and internalized TLR4 activate TRIF-dependent signaling as shown in the right part. TRAM is needed for the interaction between TLR4 and TRIF. TRIF recruits TRAF6 and RIP1, which induces downstream activation MAP kinases and NF-κB, similar to the MyD88-dependent pathway. TRIF also activates that TRAF3/TBK1/IKKɛ axis to promote IRF3-dependent expression of type I IFN.

Automatic matches of the figure's words to Homo sapiens gene names (unchecked): TLR4, TLR9, TLR7, TLR3, TIRAP, MYD88, IRAK4, TRAF6, TRAF3, IRAK2, IRAK1, TBK1, TAB2, TAB3, IRF7, IRF3
